Pathway figure: Targeting the Pentose Phosphate Pathway in Syndrome X-related Cardiovascular Complications
Paper: Targeting the Pentose Phosphate Pathway in Syndrome X-related Cardiovascular Complications. Sachin A. Gupte. Drug Dev Res. ;71(3):161-167. PMC2918918, Figure 2
Text mining of the figure suggests these Homo sapiens genes: DUOX1, G6PD, RAC1, CYBB, NOX4, NOX5, NFKB2, ADIPOQ, NCF1, TG, RELB, NCF4, NOX3, CYBA, NCF2, RELA, DUOX2, NOX1, REL, NFKB1

Caption: In adipocytes, overexpression of glucose-6-phosphate dehydrogenase (G6PD) increases free fatty acid (FFA) and triglyceride (TG) synthesis, decreases adiponectin and leptin synthesis, and upregulates expression of NADPH oxidases, TNFα and pro-inflammatory cytokines. Collectively, these actions induce insulin resistance.
